Relations of Homo sapiens XPC in PhosphoSitePlus, through Pathway Commons

XPC has its phosphorylation controlled by CSNK2A1 [PMID 18452278, 18669648, 19276368, 19651622, 19690332, 20068231 and 30 more].